PPD complex

Organism: Homo sapiens

Subunits:
E3 ubiquitin-protein ligase parkin (PARK2, UniProt O60260), EC 6.3.2.-. Functions within a multiprotein E3 ubiquitin ligase complex, catalyzing the covalent attachment of ubiquitin moieties onto substrate proteins. These substrates include SYT11, CCNE1, GPR37, STUB1, a 22 kDa O-linked glycosylated isoform of SNCAIP, SEPT5 and AIMP2. May play a more general role in the ubiquitin proteasomal pathway by participating in the removal and/or detoxification of abnormally folded or damaged protein. Limits the production of reactive oxygen species (ROS). Loss of this ubiquitin ligase activity appears to be the mechanism underlying pathogenesis of PARK2. May protect neurons against alpha synuclein toxicity, proteasomal dysfunction, GPR37 accumulation, and kainate-induced excitotoxicity. May play a role in controlling neurotransmitter trafficking at the presynaptic terminal and in calcium-dependent exocytosis. Regulates cyclin E during neuronal apoptosis. May represent a tumor suppressor gene
Protein deglycase DJ-1 (PARK7, UniProt Q99497), EC 3.1.2.-; 3.5.1.-. Protein deglycase that repairs methylglyoxal- and glyoxal-glycated amino acids and proteins, and releases repaired proteins and lactate or glycolate, respectively. Deglycates cysteines, arginines and lysines residues in proteins, and thus reactivates these proteins by reversing glycation by glyoxals. Acts on early glycation intermediates (hemithioacetals and aminocarbinols), preventing the formation of advanced glycation endproducts (AGE) (PubMed:25416785). Plays an important role in cell protection against oxidative stress and cell death acting as oxidative stress sensor and redox-sensitive chaperone and protease; functions probably related to its primary function (PubMed:17015834, PubMed:20304780, PubMed:18711745, PubMed:12796482, PubMed:19229105, PubMed:25416785). It is involved in neuroprotective mechanisms like the stabilization of NFE2L2 and PINK1 proteins, male fertility as a positive regulator of androgen signaling pathway as well as cell growth and transformation through, for instance, the modulation of NF-kappa-B signaling pathway (PubMed:12612053, PubMed:15502874, PubMed:14749723, PubMed:17015834, PubMed:21097510, PubMed:18711745). Its involvement in protein repair could also explain other unrelated functions. Eliminates hydrogen peroxide and protects cells against hydrogen peroxide-induced cell death (PubMed:16390825). Required for correct mitochondrial morphology and function as well as for autophagy of dysfunctional mitochondria (PubMed:19229105, PubMed:16632486). Plays a role in regulating expression or stability of the mitochondrial uncoupling proteins SLC25A14 and SLC25A27 in dopaminergic neurons of the substantia nigra pars compacta and attenuates the oxidative stress induced by calcium entry into the neurons via L-type channels during pacemaking (PubMed:18711745). Regulates astrocyte inflammatory responses, may modulate lipid rafts-dependent endocytosis in astrocytes and neuronal cells (PubMed:23847046). Binds to a number of mRNAs containing multiple copies of GG or CC motifs and partially inhibits their translation but dissociates following oxidative stress (PubMed:18626009). Metal-binding protein able to bind copper as well as toxic mercury ions, enhances the cell protection mechanism against induced metal toxicity (PubMed:23792957).
Serine/threonine-protein kinase PINK1, mitochondrial (PINK1, UniProt Q9BXM7), EC 2.7.11.1. Protects against mitochondrial dysfunction during cellular stress, potentially by phosphorylating mitochondrial proteins